# Jmjd1c (jumonji domain containing 1C)

Organism: Mus musculus
Source: TRRUST v2
Content: regulatory links found by sentence-based text mining and checked by hand

Activated targets (1):
- Cyp17a1 (cytochrome P450, family 17, subfamily a, polypeptide 1): PMID 20530532
